A mathematical model

Compartments: default_compartment (size 1) ; Fat (size 14.63) ; Rich (size 7.35) ; pp (size 32.243) ; liver (size 1.68) ; gut (size 1) ; su (size 2.0862) ; se (size 0.2318) ; scu (size 0.0171) ; sce (size 0.0019) ; Art (size 1.58667) ; Ven (size 3.17333) 

Species
- QFat [Fat]: initial 0
- QRich [Rich]: initial 0
- QPoor [pp]: initial 0
- QLiver [liver]: initial 0
- QMetab [liver]: initial 0
- QGut [gut]: initial 0
- QSkin_u [su]: initial 0
- QSkin_e [se]: initial 0
- QSkin_sc_u [scu]: initial 0
- QSkin_sc_e [sce]: initial 0
- QArt [Art]: initial 0
- QVen [Ven]: initial 0
- QExcret [default_compartment]: initial 0
- QAir [default_compartment]: initial 0

Reactions
1. _J0: QArt [Art] <=> QFat [Fat]
   rate = FFat * conc(QArt, Art)
2. _J1: QFat [Fat] <=> QVen [Ven]
   rate = FFat * conc(QFat, Fat) / PCFat
3. _J2: QArt [Art] <=> QRich [Rich]
   rate = FRich * conc(QArt, Art)
4. _J3: QRich [Rich] <=> QVen [Ven]
   rate = FRich * conc(QRich, Rich) / PCRich
5. _J4: QArt [Art] <=> QPoor [pp]
   rate = FPoor * conc(QArt, Art)
6. _J5: QPoor [pp] <=> QVen [Ven]
   rate = FPoor * conc(QPoor, pp) / PCPoor
7. _J6: QArt [Art] <=> QLiver [liver]
   rate = FLiver * conc(QArt, Art)
8. _J7: QLiver [liver] <=> QVen [Ven]
   rate = FLiver * conc(QLiver, liver) / PCLiver
9. _J8: QGut [gut] <=> QLiver [liver]
   rate = kGut * QGut
10. _J9: QArt [Art] <=> QSkin_u [su]
   rate = FSkin_u * conc(QArt, Art)
11. _J10: QSkin_u [su] <=> QVen [Ven]
   rate = FSkin_u * conc(QSkin_u, su) / PCSkin
12. _J11: QSkin_u [su] <=> QSkin_sc_u [scu]
   rate = f_su * conc(QSkin_u, su) / PCSkin_sc
13. _J12: QSkin_sc_u [scu] <=> QSkin_u [su]
   rate = f_su * conc(QSkin_sc_u, scu)
14. _J13: QArt [Art] <=> QSkin_e [se]
   rate = FSkin_e * conc(QArt, Art)
15. _J14: QSkin_e [se] <=> QVen [Ven]
   rate = FSkin_e * conc(QSkin_e, se) / PCSkin
16. _J15: QSkin_e [se] <=> QSkin_sc_e [sce]
   rate = f_se * conc(QSkin_e, se) / PCSkin_sc
17. _J16: QSkin_sc_e [sce] <=> QSkin_e [se]
   rate = f_se * conc(QSkin_sc_e, sce)
18. _J17: QVen [Ven] <=> QArt [Art]
   rate = FBlood * conc(QVen, Ven)
19. _J18: QLiver [liver] <=> QMetab [liver]
   rate = fub * {metab_MM(Vmax, Km, PCLiver, QLiver, liver) if Michaelis > 0.5; otherwise metab_MA(CLH, PCLiver, QLiver, liver)}
20. _J19: QArt [Art] <=> QAir [default_compartment]
   rate = Falv * conc(QArt, Art) / PCAir
21. _J20: QArt [Art] <=> QExcret [default_compartment]
   rate = Ke * fub * conc(QArt, Art)

Rules and equations
- VFat = BM * scVFat
- VRich = BM * scVRich
- VLiver = BM * scVLiver
- VBlood = BM * scVBlood
- VArt = VBlood / 3
- VVen = VBlood - VArt
- VSkin_e = BSA * Height_vs * fSA_exposed
- VSkin_u = BSA * Height_vs * (1 - fSA_exposed)
- VSkin_sc_e = BSA * Height_sc * fSA_exposed
- VSkin_sc_u = BSA * Height_sc * (1 - fSA_exposed)
- VPoor = BM - VFat - VRich - VLiver - VSkin_e - VSkin_u - VSkin_sc_e - VSkin_sc_u - VBlood - 0.1 * BM
- f_su = Kp_sc_vs * BSA * (1 - fSA_exposed)
- f_se = Kp_sc_vs * BSA * fSA_exposed
- FBlood = scFBlood * BM
- FFat = FBlood * scFFat
- FPoor = FBlood * scFPoor
- FLiver = FBlood * scFLiver
- FSkin = FBlood * scFSkin
- FRich = FBlood - FFat - FPoor - FLiver - FSkin
- FSkin_e = FSkin * fSA_exposed
- FSkin_u = FSkin - FSkin_e

Functions
- conc(q, vol) = {q / vol if vol > 1e-05; otherwise 0}
- metab_MM(Vmax, Km, PC, q, vol) = vol * Vmax * conc(q, vol) / (PC * Km + conc(q, vol))
- metab_MA(CLH, PC, q, vol) = CLH * conc(q, vol) / PC

Parameters
BM = 70; BSA = 190; Height_sc = 0.0001; Height_vs = 0.0122; scVFat = 0.209; scVRich = 0.105; scVLiver = 0.024; scVBlood = 0.068; scFBlood = 4.8; scFFat = 0.085; scFPoor = 0.12; scFLiver = 0.27
scFSkin = 0.05; Falv = 2220; PCFat = 2.53; PCLiver = 0.923; PCRich = 0.875; PCPoor = 0.647; PCSkin_sc = 0.889; PCSkin = 0.889; PCAir = 1e+99; Km = 0; Michaelis = 0; Vmax = 0
fub = 0.51; fSA_exposed = 0.1; Kp_sc_vs = 0.01; kGut = 1; CLH = 132; Ke = 7.5

This is euromix (SBML model, repository rivm-syso/euromix-to-sbml).